Reaction: H2O + Glycyl-L-asparagine <-> NH3 + Glycyl-L-aspartate (SABIO-RK)

Saccharomyces cerevisiae: asparaginase (EC 3.5.1.1).
  - H2O + Glycyl-L-asparagine => Glycyl-L-aspartate + NH3; pH 7, 25 °C; Km(Glycyl-L-asparagine) 5e-05 to 7e-05 M, Vmax 0.00225 mol s^-1 g^-1
  - Glycyl-L-asparagine + H2O => Glycyl-L-aspartate + NH3; rate law Michaelis-Menten; pH 7, 25 °C; Vmax 0.00225 mol s^-1 g^-1, Km(Glycyl-L-asparagine) 5.5e-05 to 7e-05 M